MNXR145809: reaction in the MetaNetX namespace

Reaction: nitrite (MNXM107) + thioredoxin disulfide (MNXM729076) + H2O (WATER) = nitrate (MNXM732398) + Thioredoxin (MNXM741334)
Not balanced or not checked.

The same reaction in each source database:
- BiGG NTRARz: H2O H2O + Nitrite + Oxidized thioredoxin = Nitrate + Reduced thioredoxin
